Th9 cell
Atlas of Inflammation Resolution. Organism: Homo sapiens.

Reactions and influences:
1. GATA3 [nucleus] => GATA3 [th9] (translation; catalysed by STAT6 [th9])
2. IL9 [nucleus] => IL9 [th9] (translation; catalysed by STAT5 [th9], GATA3 [th9], SPI1 [th9], IRF4 [th9], SMAD2:SMAD3:SMAD4 [th9]; PMID 27837254)
3. IL9 [th9] => IL9 [secreted] (transport)
4. IL9 [secreted] activates b cell response (PMID 15128795)
5. BATF [nucleus] => BATF [th9] (translation; catalysed by STAT6 [th9]; PMID 27858144)
6. BATF [th9] activates IL9 [secreted]
7. IRF4 [nucleus] => IRF4 [th9] (translation; catalysed by STAT6 [th9]; PMID 27858144)
8. SPI1 [nucleus] => SPI1 [th9] (translation; catalysed by TGFBR1:TGFBR2 [th9]; PMID 27858144)
9. IL4 [th2cell] => IL4 [secreted] (transport; PMID 20103781)
10. IL2 [th1cell] => IL2 [secreted] (transport; PMID 20103781, 32226303)
11. receptor signaling pathway via jak-stat [th9] activates STAT6 [th9]
12. Th9 proteins (GATA3, SPI1, IRF4, BATF) [th9] activates th9 response [th9]
13. IL4:IL4R [cytosol] activates IL4:IL4R [th9]
14. IL2RA:IL2 [cytosol] activates IL2RB:IL2:IL2RA [th9]
15. IL2RB:IL2:IL2RA [th9] activates STAT5 [th9] (PMID 27837254)
16. TGFBR1:TGFBR2:TGF [cytosol] activates TGFBR1:TGFBR2 [th9]
17. SMAD4:SMAD2:SMAD3 [cytosol] activates SMAD2:SMAD3:SMAD4 [th9] (PMID 32258028)

Genes: IL9, SMAD4, SMAD2, SMAD3, IL4, STAT6, IL2, GATA3, BATF, IRF4, SPI1

Outcomes and processes: receptor signaling pathway via jak-stat, b cell response, th9 response